Possible Homo sapiens genes, matched automatically to the figure's text: OMA1, PARL, HDAC6, HUWE1, AIM2, BAX, PINK1, MFN1, MFN2, MFF, OPA1, CDK1, APC, INF2, SPIRE1

Caption: Mitochondria quality control system includes mitochondrial fusion, fission, and mitophagy. A, The process of mitochondrial fusion. B, The process of mitochondrial fission. C, The process of mitophagy, during which the Parkin/ PINK1 pathway plays a crucial role. Related regulatory factors during mitochondrial fusion, fission, or mitophagy were marked in red (positively regulate) or green (negatively regulate) color
Paper: Potential biomarkers and targets of mitochondrial dynamics. Liyang Li, et al. Clin Transl Med. 2021 Aug;11(8):e529. PMC8351522, F1
Pathway figure: Biomarkers and targets of mitochondrial dynamics
